A KEGG ortholog group

Functional classification
  KEGG Orthology (KO) > Not Included in Pathway or Brite > Unclassified: metabolism > Secondary metabolism

Name of this ortholog: CylJ protein
KEGG ortholog K11055
Symbol: cylJ

References
  Forquin MP et al. The putative glycosyltransferase-encoding gene cylJ and the group B Streptococcus (GBS)-specific gene cylK modulate hemolysin production and virulence of GBS. Infect Immun 75:2063-6 (2007) doi:10.1128/IAI.01565-06
  Pritzlaff CA et al. Genetic basis for the beta-haemolytic/cytolytic activity of group B Streptococcus. Mol Microbiol 39:236-47 (2001) doi:10.1046/j.1365-2958.2001.02211.x
